aurachin-C (cpd24849) in ModelSEED biochemistry

formula C25H33NO2, charge 0, mass 379.0; SMILES CC(C)=CCC/C(C)=C/CC/C(C)=C/Cc1c(C)n(O)c2ccccc2c1=O; InChIKey FIHXCHBEHLCXEG-YEFHWUCQSA-N

Synonyms: 1-hydroxy-2-methyl-3-[(2E,6E)-3,7,11-trimethyldodeca-2,6,10-trien-1-yl]quinolin-4(1H)-one; aurachin C

MetaCyc CPD-7733; ChEBI 90888

Formed in:
- NADPH + O2 + H+ + Aurachin D => H2O + NADP + aurachin-C (rxn40717)
Consumed in:
- O2 + H+ + aurachin-C + NADH-P-OR-NOP <=> H2O + NAD-P-OR-NOP + 2-hydroxy-1a-methyl-7a-[(2E,6E)-farnesyl]-1a,2-dihydrooxireno[2,3-b]quinolin-7(7aH)-one (rxn42727)
- O2 + H+ + aurachin-C + NADH-P-OR-NOP <=> H2O + NAD-P-OR-NOP + 4-hydroxy-2-methyl-3-oxo-4-farnesyl-3,4-dihydroquinoline-1-oxide (rxn42728, EC 1.14.13.222)
- NADH + O2 + H+ + aurachin-C => H2O + NAD + 4-hydroxy-2-methyl-3-oxo-4-farnesyl-3,4-dihydroquinoline-1-oxide (rxn52732)
- NADPH + O2 + H+ + aurachin-C => H2O + NADP + 4-hydroxy-2-methyl-3-oxo-4-farnesyl-3,4-dihydroquinoline-1-oxide (rxn52733)
- NADPH + O2 + H+ + aurachin-C => H2O + NADP + 2-hydroxy-1a-methyl-7a-[(2E,6E)-farnesyl]-1a,2-dihydrooxireno[2,3-b]quinolin-7(7aH)-one (rxn52734)
- NADH + O2 + H+ + aurachin-C => H2O + NAD + 2-hydroxy-1a-methyl-7a-[(2E,6E)-farnesyl]-1a,2-dihydrooxireno[2,3-b]quinolin-7(7aH)-one (rxn52735)